A compound

Properties:
  Formula: C18H17NO3
  Exact mass: 295.1208
  Mol weight: 295.33

Classification:
  Phytochemical compounds > Alkaloids > Alkaloids derived from tyrosine > Isoquinoline alkaloids

This compound is Xylopine.
KEGG compound C09670

Cross-references:
  CAS: 517-71-5
  PubChem: 11860
  KNApSAcK: C00001928
  NIKKAJI: J13.983A
